Organism: Homo sapiens

Steps, following the curated links (steps without a link are placed after those that make their inputs):

Reaction 1: mRNA1 is translated to pp1a
This COVID-19 event has been created by a combination of computational inference (see https://reactome.org/documentation/inferred-events) from SARS-CoV-1 data and manual curation, as described in the summation for the overall SARS-CoV-2 infection pathway.
In most translation attempts the genomic viral mRNA1 in the cytosol is translated to a shortened polyprotein, pp1a, that does not contain genome replication enzymes (Baranov et al, 2005).
Reaction: m7G(5')pppAm-capped, polyadenylated SARS-CoV-2 genomic RNA (plus strand) (MN908947.3) => pp1a (ORF1ab)
Takes place in: cytosol
Where:
  m7G(5')pppAm-capped, polyadenylated SARS-CoV-2 genomic RNA (plus strand) (MN908947.3): with 5'-end (N7-methyl 5'-triphospho-guanosine)-(2'-O-methyl-adenosine)(2−) residue at 1, Poly(A) at 29903
PMID: 15680415
Follows, from another pathway: Uncoating of SARS-CoV-2 Genome; Polyadenylation of SARS-CoV-2 genomic RNA (plus strand)
Next: Maturation of replicase proteins
Leads on, in another pathway, to: pp1a cleaves itself; pp1a forms a dimer; 3CLp cleaves pp1a

Reaction 2: mRNA1 is translated to pp1ab
This COVID-19 event has been created by a combination of computational inference (see https://reactome.org/documentation/inferred-events) from SARS-CoV-1 data and manual curation, as described in the summation for the overall SARS-CoV-2 infection pathway.
In about 15% of translation attempts of the genomic viral mRNA1 in the host cell cytosol, a -1 frameshift happens after the nsp10 gene that leads to translation of the full pp1ab polyprotein (Baranov et al, 2005).
Reaction: m7G(5')pppAm-capped, polyadenylated SARS-CoV-2 genomic RNA (plus strand) (MN908947.3) => pp1ab (rep)(1-7096)
Takes place in: cytosol
PMID: 15680415
Follows, from another pathway: Uncoating of SARS-CoV-2 Genome; Polyadenylation of SARS-CoV-2 genomic RNA (plus strand)
Next: Maturation of replicase proteins
Leads on, in another pathway, to: 3CLp cleaves pp1ab

Reaction 3: nsp8 binds MAP1LC3B
This COVID‑19 event has been created by a combination of computational inference from SARS-CoV-1 data (https://reactome.org/documentation/inferred-events) and manual curation, as described in the summation for the overall SARS-CoV-2 infection pathway.
The replicase polyprotein 1a of the human severe acute respiratory syndrome coronavirus is post-translationally cleaved by virally encoded proteases to generate non-structural proteins (nsps). Viral nsps induce the formation of ER-bound double membrane vesicles (DMV) in host cells post infection. These DMVs are decorated with host microtubule-associated proteins 1A/1B light chain 3B (MAP1LC3B) proteins that are involved in autophagosome formation. However, there is no evidence that DMVs are recruited to the autophagy machinery. Immunofluorescence studies show that nsp8 colocalizes with MAP1LC3B suggesting a binding event (Prentice E. et al 2004).
Reaction: MAP1LC3B + nsp8 => nsp8:MAP1LC3B
Takes place in: cytosol
Where:
  nsp8 = any of pp1a-ns8 (ORF1ab), pp1ab-ns8 (rep)
  nsp8:MAP1LC3B = complex of MAP1LC3B, nsp8
PMID: 15331731
Follows, from another pathway: 3CLp cleaves nsp6-11; 3CLp cleaves pp1ab
Next: step 4

Reaction 4: Enhanced autophagosome formation
This COVID‑19 event has been created by a combination of computational inference from SARS-CoV-1 data (https://reactome.org/documentation/inferred-events) and manual curation, as described in the summation for the overall SARS-CoV-2 infection pathway.
The replicase polyprotein 1a of the human severe acute respiratory syndrome coronavirus (SARS-CoV) is post-translationally cleaved by virally encoded proteases to generate non-structural proteins (nsps). Viral nsps induce the formation of ER-bound double membrane vesicles (DMV) in host cells post infection. These DMVs are decorated with microtubule-associated proteins 1A/1B light chain 3B (MAP1LC3B) proteins that are involved in autophagosome formation. However, there is no evidence that DMVs are recruited to the autophagy machinery. Immunofluorescence studies show that nsp6 (Cottam E M. et al 2011) and nsp8 (Prentice E. et al 2004) colocalizes with MAP1LC3B suggesting a binding event. In some cell types, expression of sars9b (9b) triggers the formation of autophagosomes and underlying molecular mechanisms are unclear (Shi C S. et al 2014). Studies also show that sars8b (8b) can trigger cellular stress, which results in a calcineurin dependent Transcription Factor EB (TFEB) activation and its target genes. This leads to an increase in autophagic flux (Shi C S. et al 2019).
Reaction: MAP1LC3B [cytosol] => MAP1LC3B [autophagosome membrane]
Activators (+): UVRAG complex [cytosol] | ESCRT-III [cytosol] | pp1a-nsp6-11 (ORF1ab) [cytosol]
Where:
  UVRAG complex = complex of PIK3C3, BECN1, PIK3R4, UVRAG
  ESCRT-III = complex of CHMP4, CHMP7, CHMP2, CHMP3, CHMP6
  CHMP4 = any of CHMP4A, CHMP4B, CHMP4C
  CHMP2 = any of CHMP2A, CHMP2B
PMID: 31231549, 15331731, 25135833, 21799305
Follows, from another pathway: pp1a cleaves itself; 3CLp cleaves pp1a; 9b forms a homodimer; ATG16L1 complex transfers LC3 from ATG3 to PE; LC3 binds the autophagosome membrane Atg5-Atg12 complex

Reaction 5: Nsp3, nsp4, and nsp6 produce replicative organelles
This COVID-19 event has been created by a combination of computational inference (see https://reactome.org/documentation/inferred-events) from SARS-CoV-1 data and manual curation, as described in the summation for the overall SARS-CoV-2 infection pathway.
nsp3 and nsp4 alone caused considerable ER membrane deformation, producing a perinuclear double-walled maze-like body (MLB), and the nsp3–nsp4 interaction was shown to be absolutely necessary for such membrane rearrangement. Further necessary factors are nsp6 and unidentified host factors (Angelini et al 2013, Sakai et al 2017). nsp6 by itself can form Atg5 and LC3II-positive vesicles classically observed in autophagy (Cottam et al, 2014). However, in mouse hepatitis virus (MHV) infections, EDEM1 and OS9 of the ER-associated degradation system have been shown to be necessary co-factors (Reggiori et al, 2010)
Reaction: N-glycan nsp4 [endoplasmic reticulum membrane] + Non-structural protein 6 [endoplasmic reticulum membrane] + N-glycan nsp3 [endoplasmic reticulum membrane] => nsp6 [double membrane vesicle viral factory outer membrane] + nsp3:nsp4 [double membrane vesicle viral factory outer membrane]
Where:
  N-glycan nsp4 = any of N-glycan pp1a-nsp4 (ORF1ab), N-glycan pp1ab-nsp4 (rep)(2764-3263) {N-glycosylated residue}
  N-glycan pp1a-nsp4 (ORF1ab): with N-glycosylated residue at 2871
  Non-structural protein 6 = any of pp1a-nsp6 (ORF1ab), pp1ab-ns6 (rep)
  N-glycan nsp3 = any of N-glycan pp1a-nsp3 (ORF1ab), N-glycan pp1ab-nsp3 (rep)
  N-glycan pp1a-nsp3 (ORF1ab): with N-glycosylated residue
  N-glycan pp1ab-nsp3 (rep): with N-glycosylated residue
  nsp6 = any of pp1a-nsp6 (ORF1ab), pp1ab-nsp6 (rep)
  nsp3:nsp4 = complex of nsp4, nsp3
  nsp4 = any of pp1a-ns4 (ORF1ab) {N-glycosylated residue at 2871}, pp1ab-nsp4 (rep)(2764-3263) {N-glycosylated residue}
  nsp3 = any of pp1a-ns3 (ORF1ab) {N-glycosylated residue}, pp1ab-nsp3 (rep) {N-glycosylated residue}
PMID: 28738245, 24991833, 20542253, 23943763
Follows, from another pathway: 3CLp cleaves nsp6-11; 3CLp cleaves pp1ab; nsp3 is glycosylated; nsp4 is glycosylated
Leads on, in another pathway, to: SARS-CoV-2 nsp6 binds TBK1; Nsp3:nsp4 binds to nsp6

Members (sub-pathways included) (14): BECN1, CHMP2A, CHMP2B, CHMP3, CHMP4A, CHMP4B, CHMP4C, CHMP6, CHMP7, ISCU, MAP1LC3B, PIK3C3, PIK3R4, UVRAG
Severe acute respiratory syndrome coronavirus 2 genes: MN908947.3, ORF1ab, rep

These steps make up the pathway: Translation of Replicase and Assembly of the Replication Transcription Complex
Reactome R-HSA-9694676

Part of: Early SARS-CoV-2 Infection Events
Contains the pathways:
- Maturation of replicase proteins (followed by: Assembly of the SARS-CoV-2 Replication-Transcription Complex (RTC))
- Assembly of the SARS-CoV-2 Replication-Transcription Complex (RTC)

This COVID-19 pathway has been created by a combination of computational inference from SARS-CoV-1 data (https://reactome.org/documentation/inferred-events) and manual curation, as described in the summation for the overall SARS-CoV-2 infection pathway.
After entry and uncoating, the genomic RNA serves as a transcript to allow cap dependent translation of ORF1a to produce polyprotein pp1a. A slippery sequence and an RNA pseudoknot near the end of ORF1a enable 25 - 30% of ribosomes to undergo -1 frameshifting, to continue translation of ORF1b to produce a longer polyprotein pp1ab. Autoproteolytic cleavage of pp1a and pp1ab generates 15-16 nonstructural proteins (nsps) with various functions. RNA dependent RNA polymerase (RdRP) activity is encoded in nsp12, and papain like protease (PLPro) and main protease (Mpro) activities are encoded in nsp3 and nsp5, respectively. nsp3, 4, and 6 induce rearrangement of the cellular membrane to form double membrane vesicles (DMVs) where the coronavirus replication transcription complex (RTC) is assembled and anchored.
Programmed ribosomal frameshifting (PRF) may be regulated by viral or host factors in addition to viral RNA secondary structures. For example, PRF in the related arterivirus porcine reproductive and respiratory syndrome virus (PRRSV) is transactivated by the viral protein nsp1, which interacts with the PRF signal via a putative RNA binding motif. A host RNA-binding protein called annexin A2 (ANXA2) binds the pseudoknot structure in the IBV genome. Host factors in the early secretory pathway appear to be involved in DMV formation and RTC assembly: Golgi specific brefeldin A resistance guanine nucleotide exchange factor 1 (GBF1) and its effector ADP ribosylation factor 1 (ARF1) are both required for normal DMV formation and efficient RNA replication of mouse hepatitis virus (MHV), a prototypic betacoronavirus that infects mice (Fung & Liu 2019).
PMID: 31226023